HMGB1/TLR4 and IL-1B/IL-1R1 Signaling Pathways in Epilepsy
Role of HMGB1/TLR4 and IL-1β/IL-1R1 Signaling Pathways in Epilepsy. Shaohui Zhang, et al. Front Neurol. 2022;13:904225. PMC9274112, F2

Schematic of IL-1β/IL-1R1 pathway and epilepsy. This figure shows the activation and secretion of IL-1β and its epileptogenic mechanism in combination with IL-1R1. AMPA, aminohydroxymethyloxazole propionic acid; BBB: blood–brain barrier; DAMP, danger-associated molecular patterns; FCD, focal cortical dysplasia; GLU, glutamate; IL-1β, interleukin-1β; IL-1R, interleukin-1receptor; MyD88, myeloid differentiation factor 88; NMDAR, N-methyl-D-aspartic acid receptor; NF-κB, nuclear factors κB; PAMP, pathogen-associated molecular patterns; PRR, pattern recognition receptors; TSC, tuberous sclerosis complex.

Text mining of the figure suggests these Homo sapiens genes: GSDMD, IL1R1, MYD88, TRAF6
Text mining of the figure suggests these Mus musculus genes: Gsdmd, ci, Myd88, Traf6
